Caption: The acetate synthesis pathway in Clostridium ljungdahlii on CO2/H2
Paper: Carbon Dioxide Fixation Cascade for the Production of Single-Cell Protein by Clostridium ljungdahlii and Yarrowia lipolytica. Gengjie Zhang, et al. J Microbiol Biotechnol. 2026;36(NA). PMC13259618, F1
Pathway figure: Acetate synthesis pathway in Clostridium ljungdahlii on CO2/H2
